Curated chemical-gene interactions, Comparative Toxicogenomics Database
Organism: Gallus gallus

Effects on cell and tissue processes:
- the compound inhibits the reaction [VEGFAA protein results in increased positive regulation of angiogenesis], in Chorioallantoic Membrane, Blood Vessels (PMID 26341616)

Compound: tryptanthrine (MeSH C046243)
